# ICAD (DNA fragmentation factor subunit alpha, DFFA, UniProt F1N6C7)

Organism: not recorded

## Reactions it takes part in
[ICAD:CAD protein] => ICAD

## Regulation
[ICAD:CAD protein] activates (+) CAD-Topo II-HMG 1-HMG 2-H1
Caspase-7 activates (+) [ICAD:CAD protein]
Granzyme B activates (+) [ICAD:CAD protein]
Caspase-3 activates (+) [ICAD:CAD protein]